A lipid-related gene of Mus musculus (LIPID MAPS Proteome Database).

Function: RNA-binding protein that functions as regulator of alternative splicing for multiple target mRNAs, including PTPRC/CD45 and STAT5A. Required for alternative splicing of PTPRC. {ECO:0000269 PubMed:19100700}.
Induction: Up-regulated in stimulated T-cells. {ECO:0000269 PubMed:19100700}.
Ptm: Isoform 3 is phosphorylated at 'Ser-64'.
Similarity: Contains 3 RRM (RNA recognition motif) domains. {ECO:0000255 PROSITE-ProRule:PRU00176}.
Subunit: Interacts with HNRNPL. {ECO:0000250}.
GO function: mRNA binding (ISS); nucleotide binding (IEA)
GO process: mRNA processing (IEA); positive regulation of RNA splicing (ISS)
GO component: nucleus (IEA); ribonucleoprotein complex (IEA)
Domains: HnRNP-L/PTB/hephaestus splicing factor; Nucleotide-binding alpha-beta plait domain; RNA recognition motif domain

Together, these records describe Hnrnpll, heterogeneous nuclear ribonucleoprotein L-like (Mus musculus).